Reaction: Pyruvate + H+ + NADPH + D-Histidine nicotianamine <-> H2O + NADP+ + Staphylopine (SABIO-RK)

Staphylococcus aureus: staphylopine dehydrogenase (EC 1.5.1.52), cntM (A0A0H3JT80). Source: Staphylopine, pseudopaline, and yersinopine dehydrogenases: A structural and kinetic analysis of a new functional class of opine dehydrogenase (PMID 29618515).
  - H+ + Pyruvate + D-Histidine nicotianamine + NADPH => H2O + NADP+ + Staphylopine; rate law Michaelis-Menten; recombinant; 22 °C; kcat 0.26 ± 0.01 s^-1, concentration(Pyruvate) 0 to 0.004 M, kcat/Km(Pyruvate) 8900 ± 700 M^-1 s^-1, concentration(NADPH) 0.0004 M, concentration(unknown compound) 2e-06 M, Km(Pyruvate) 2.9e-05 ± 2e-06 M
  - Pyruvate + D-Histidine nicotianamine + NADPH + H+ => Staphylopine + H2O + NADP+; rate law Michaelis-Menten; recombinant; 22 °C; concentration(Pyruvate) 0.002 M, kcat 0.26 ± 0.01 s^-1, concentration(unknown compound) 2e-06 M, concentration(NADPH) 0.0004 M